A glycan

[Properties]
Mass: 545.5
Composition: (Gal)2 (GlcNAc)1

[Reactions]
N-Acetyllactosamine + UDP-D-galactose <=> this glycan + UDP (R06145, EC 2.4.1.87)

[Classification]
Glycan epitopes [br08111.html]

The glycan described above: Linear B type 2 trisaccharide
KEGG glycan G00304
Also called: (Gal)2 (GlcNAc)1

[Comment]
Same as: C04847

[Cross-references]
CCSD
:
8817
11541
12187
13787
14161
14318
14325
15537
15827
15911
18450
18729
21623
22104
22654
22776
29391
31308
34218
34549
35009
35220
35274
35285
35715
41571
43540
44971
44972
45756
46214
46415
48432
48514
49154
49339
50332
50732
50751
50753
50761
50767
GlyTouCan:
G27798EJ
JCGGDB:
JCGG-STR017487

[References]
Katoh H et al. The structure of the asparagine-linked sugar chains of bovine brain ribonuclease. Carbohydr Res 195:273-93 (1990) PMID:2331705
